HC toxin
Homo sapiens, Comparative Toxicogenomics Database, MeSH C037654

HC toxin results in increased expression of mRNA:
- GLDC, IDI1, IFI6, SRGAP3, TMCC2, TUBB2A, YES1 (PMID 33770205)

HC toxin results in decreased expression of mRNA:
- GPR183, KLHL42, MEPCE, NRROS, PPIL1 (PMID 33770205)

Effects on cell and tissue processes:
- HC toxin results in decreased histone deacetylase activity, in Spleen, Cell Line (PMID 33770205)
